Caption: In well‐oxygenated cells, the Embden–Meyerhof pathway (EMP) reactions convert glucose (Glc) to pyruvate (Pyr), which is converted to acetyl‐CoA (AcCoA) by pyruvate dehydrogenase (PDH) for entry into the tricarboxylic acid (TCA) cycle, in which AcCoA is oxidized to CO2 + H2O and reducing equivalents are generated (NADH and FADH2) for donation to the electron transport chain (complex I and complex II, respectively). Proton (H+) pumping during electron transport generates an electrochemical gradient that is used to synthesize ATP (complex V) with O2 serving as the ultimate electron acceptor (complex IV). Premature transfer of electrons to O2 (at complex I or complex III) results in the formation of superoxide anion. Under hypoxic conditions, superoxide production at complex III increases, leading to the hypoxia‐inducible factor 1 activation and increased expression of lactate dehydrogenase A (LDHA), which converts pyruvate to lactate (Lac), and PDH kinase 1 (PDK1), which inhibits the conversion of pyruvate to AcCoA, leading to decreased flux through the TCA cycle and decreased mitochondrial ROS production. CoQ, coenzyme Q (ubiquinone); Cyt c, cytochrome c; IMM, inner mitochondrial membrane; IMS, intermembrane space; OMM, outer mitochondrial membrane.
Paper: Hypoxia‐inducible factors: coupling glucose metabolism and redox regulation with induction of the breast cancer stem cell phenotype. Gregg L Semenza. EMBO J. 2017 Feb 1;36(3):252-259. PMC5286373, F1
Pathway figure: Hypoxia‐inducible factors: coupling glucose metabolism and redox regulation with induction of the breast cancer stem cell phenotype
